Organism: Homo sapiens

Regulation collected from pathway and interaction resources:
ADNP (Activity-dependent neuroprotector homeobox protein) activates [this complex] [SIGNOR; PMID 17878164]
CIC (Protein capicua homolog) activates [this complex] [SIGNOR; PMID 32229723]
DPF2 (Zinc finger protein ubi-d4) activates [this complex] [SIGNOR; PMID 20460684]
MYOD1 (Myoblast determination protein 1) activates [this complex] [SIGNOR; PMID 17194702]
MYOG (Myogenin) activates [this complex] [SIGNOR; PMID 17194702]

Intercellular roles and location: intracellular

Target: ACTL6A+ARID1A+ARID1B+ARID2+SMARCA4+SMARCB1+SMARCC1+SMARCC2+SMARCD1+SMARCE1
Identifier: complex of O14497_O96019_P51532_Q12824_Q68CP9_Q8NFD5_Q8TAQ2_Q92922_Q969G3_Q96GM5